Folate pathway in Plasmodium falciparum and the proposed mode of action of the diaminopteridines, analogs of folate precursors
2,4-Diaminopteridine-Based Compounds as Precursors for De Novo Synthesis of Antifolates: a Novel Class of Antimalarials. Eunice Nduati, et al. Antimicrob Agents Chemother. 2005 Sep;49(9):3652-3657. PMC1195384, F2

Folate pathway in Plasmodium falciparum and the proposed mode of action of the diaminopteridines, analogs of folate precursors. Known inhibitions are shown with solid lines, while postulated additional inhibitions are shown with dotted lines. Abbreviations: HMP, hydroxy-methyl-pteridine; HMP-PP, hydroxy-methyl-pteridine pyrophosphate; DHP, dihydropteroate; DHF-Glu(n), dihydrofolate polyglutamate; THF-Glu(n), tetrahydrofolate polyglutamate; meTHF-Glu(n), methylene-tetrahydrofolate polyglutamate; MTX, methotrexate; AMP, aminopterin; DHNA, dihydroneopterin aldolase; PPPK, dihydroneopterin pyrophosphokinase; DHFS, dihydrofolate synthase; TS, thymidylate synthase; SHMT, serine-hydroxy-methyltransferase.

Possible Homo sapiens genes, matched automatically to the figure's text: DAP, DHPS, FPGS, DHFR
